parn (ZFIN:ZDB-GENE-040426-880)
GO-CAM causal activity model. Organism: Danio rerio.

Annotated activities:
- parn acts causally upstream of or within hemopoiesis [mutant phenotype: PMID 26342108]